sulfite:O-phospho-L-serine sulfotransferase (phosphate-hydrolysing, L-cysteate-forming)
KEGG reaction R09530
Also called: O-phospho-L-serine:sulfite 2-amino-2-carboxyethyltransferase

Equation
O-Phospho-L-serine + Sulfite <=> L-Cysteate + Orthophosphate

Compounds
* Orthophosphate (C00009, H3PO4)
* Sulfite (C00094, H2SO3)
* L-Cysteate (C00506, C3H7NO5S)
* O-Phospho-L-serine (C01005, C3H8NO6P)

Enzymes
* cysteate synthase (EC 2.5.1.76)
